Influenza Virus Induced Apoptosis

Organism: Homo sapiens
Source: Reactome R-HSA-168277; GO: inflammatory cell apoptotic process (GO:0006925)

Parent pathway: Influenza Infection

Influenza A virus induces apoptosis in a variety of ways including activation of host TGF-beta by expression of viral NA, M1 and M2 proteins, and by the binding of viral PB1-F2 to host mitochondrial adenine nucleotide translocator 3 (ANT3).
References, PMID: 15143063, 12021867, 11483732, 9934696, 0, 11799156, 7504071

Steps (the source gives no order):

1. PB1-F2 binds to the mitochondrial adenine nucleotide translocator 3 ANT3, inducing apoptosis
Influenza A virus induces apoptosis in a variety of ways including binding of viral PB1-F2 to host mitochondrial adenine nucleotide translocator 3 (ANT3).
Inputs: PB1-F2 [mitochondrial intermembrane space] + SLC25A6 [mitochondrial inner membrane]
Outputs: PB1-F2: ANT 3 Complex [mitochondrial inner membrane]
Where:
  PB1-F2: ANT 3 Complex = complex of PB1-F2, SLC25A6
References, PMID: 15163724, 11726970

2. NA activation of TGF-beta
Influenza A virus induces apoptosis in a variety of ways including by activation of host TGF-beta by viral neuraminidase (NA).
Inputs: Large latent complex of TGFB1 [plasma membrane]
Outputs: Dimeric TGFB1 [extracellular region]
Enzyme or catalyst: NA [extracellular region], peptidase activator activity
Where:
  Large latent complex of TGFB1 = complex of 2 TGFB1
  Dimeric TGFB1 = complex of 2 TGFB1
References, PMID: 8970987, 9934696, 25535343, 10823850

Participating genes (2): SLC25A6, TGFB1
Influenza A virus (A/Puerto Rico/8/1934(H1N1)) genes: NA, PB1